RHEA:75987: indoxyl sulfate(out) + a dicarboxylate(in) = indoxyl sulfate(in) + a dicarboxylate(out)

Left side:
- indoxyl sulfate [indoxyl sulfate(1−)] (outside): CHEBI:144643; formula C8H6NO4S, charge -1; SMILES O=S(=O)([O-])Oc1c[nH]c2ccccc12
- a dicarboxylate [dicarboxylic acid dianion] (inside): CHEBI:28965; formula C2O4R, charge -2; SMILES O=C([O-])*C(=O)[O-]
Right side:
- indoxyl sulfate [indoxyl sulfate(1−)] (inside): CHEBI:144643; formula C8H6NO4S, charge -1; SMILES O=S(=O)([O-])Oc1c[nH]c2ccccc12
- a dicarboxylate [dicarboxylic acid dianion] (outside): CHEBI:28965; formula C2O4R, charge -2; SMILES O=C([O-])*C(=O)[O-]
Reaction SMILES (left to right): O=S(=O)([O-])OC1=CN/C2=C\C=C/C=C\12.O=C([O-])*C(=O)[O-]>>O=S(=O)([O-])OC1=CN/C2=C\C=C/C=C\12.O=C([O-])*C(=O)[O-]
Status: approved, transport across a membrane, chemically balanced.

Enzymes curated in Swiss-Prot (14 proteins, 8 organisms):
- Homo sapiens (Human): SLC22A6, Solute carrier family 22 member 6 (Q4U2R8; experimental; PMID:14675047); SLC22A8, Organic anion transporter 3 (Q8TCC7; experimental; PMID:14675047)
- Macaca fascicularis (Crab-eating macaque) (Cynomolgus monkey): SLC22A8, Organic anion transporter 3 (Q4W8A2; by similarity); SLC22A6, Solute carrier family 22 member 6 (Q4W8A3; experimental; PMID:15846473)
- Rattus norvegicus (Rat): Slc22a6, Solute carrier family 22 member 6 (O35956; experimental; PMID:14675047); Slc22a8, Organic anion transporter 3 (Q9R1U7; experimental; PMID:14675047)
- Bos taurus (Bovine): SLC22A6, Solute carrier family 22 member 6 (Q864Z3; by similarity)
- Mus musculus (Mouse): Slc22a8, Organic anion transporter 3 (O88909; by similarity); Slc22a6, Solute carrier family 22 member 6 (Q8VC69; by similarity)
- Oryctolagus cuniculus (Rabbit): SLC22A8, Organic anion transporter 3 (Q8HY24; by similarity); SLC22A6, Solute carrier family 22 member 6 (Q9TSY7; by similarity)
- Pongo abelii (Sumatran orangutan) (Pongo pygmaeus abelii): SLC22A8, Organic anion transporter 3 (Q5R9C4; by similarity)
- Sus scrofa (Pig): SLC22A8, Organic anion transporter 3 (Q70BM6; by similarity); SLC22A6, Solute carrier family 22 member 6 (Q8MK48; by similarity)

Literature: PMID:14675047, PMID:15846473
